PI-3K cascade:FGFR1

Organism: Homo sapiens
Source: Reactome R-HSA-5654689

Part of: Downstream signaling of activated FGFR1

The ability of growth factors to protect from apoptosis is primarily due to the activation of the AKT survival pathway. P-I-3-kinase dependent activation of PDK leads to the activation of AKT which in turn affects the activity or expression of pro-apoptotic factors, which contribute to protection from apoptosis. AKT activation also blocks the activity of GSK-3b which could lead to additional antiapoptotic signals.
References, PMID: 15863030, 12089343, 11057895, 10918587, 12558974

Steps in order:

Reaction 1: Binding of PIK3 regulatory alpha subunit to GRB2:GAB1
The Src homology 2 (SH2) domain of the phosphatidylinositol 3-kinase (PIK3) regulatory subunit (PIK3R1, i.e. PI3Kp85) binds to GAB1 in a phosphorylation-independent manner. GAB1 serves as a docking protein which recruits a number of downstream signalling proteins. PIK3R1 can bind to either GAB1 or phosphorylated GAB1.
Inputs: GRB2:GAB1 + PIK3R1
Outputs: GRB2:GAB1:PIK3R1
Compartment: cytosol
Where:
  GRB2:GAB1 = complex of GAB1, GRB2-1
  GRB2:GAB1:PIK3R1 = complex of GRB2:GAB1, PIK3R1
References, PMID: 11606067
Follows, from another pathway: Binding of GRB2 to GAB1 (in GAB1 signalosome)
Leads to: step 5, step 2
Leads on, in another pathway, to: Activated FGFR4:p-FRS2:p-PPTN11 binds GRB2:GAB1:PI3KR1 (in PI-3K cascade:FGFR4); Activated FGFR3:p-FRS2 binds GRB2:GAB1:PIK3R1 (in PI-3K cascade:FGFR3); Activated FGFR3:p-FRS2:p-PPTN11 binds GRB2:GAB1:PI3KR1 (in PI-3K cascade:FGFR3); Activated FGFR4:p-FRS2 binds GRB2:GAB1:PIK3R1 (in PI-3K cascade:FGFR4); Activated FGFR2:p-FRS2 binds GRB2:GAB1:PIK3R1 (in PI-3K cascade:FGFR2); Activated FGFR2:p-FRS2:p-PPTN11 binds GRB2:GAB1:PI3KR1 (in PI-3K cascade:FGFR2)

Reaction 2: Activated FGFR1:p-FRS2:p-PPTN11 binds GRB2:GAB1:PI3KR1
p-PPTN11 recruits GRB2-GAB1 to the activated receptor.
Inputs: GRB2:GAB1:PIK3R1 [cytosol] + Activated FGFR1:p-FRS2:p-PTPN11 [plasma membrane]
Outputs: Activated FGFR:p-FRS2:p-PTPN11:GRB2:GAB1:PIK3R1 [plasma membrane]
Where:
  Activated FGFR1:p-FRS2:p-PTPN11 = complex of Activated FGFR1:p-FRS2, p-Y542,Y580-PTPN11
  Activated FGFR1:p-FRS2 = complex of Activated FGFR1, p-6Y-FRS2(1-508)
  Activated FGFR1 = any of Activated FGFR1b homodimer, Activated FGFR1c homodimer, Activated FGFR1c bound to FGF23:Klotho
  Activated FGFR1b homodimer = complex of HS, p-8Y-FGFR1b dimer, 2 FGFR1b-binding FGFs
  HS = heparan sulfate
  p-8Y-FGFR1b dimer = complex of 2 p-8Y-FGFR1b
  p-8Y-FGFR1b: with O4'-phospho-L-tyrosine at 463, O4'-phospho-L-tyrosine at 583, O4'-phospho-L-tyrosine at 585, O4'-phospho-L-tyrosine at 653, O4'-phospho-L-tyrosine at 654, O4'-phospho-L-tyrosine at 730, O4'-phospho-L-tyrosine at 766, O4'-phospho-L-tyrosine at 776
  FGFR1b-binding FGFs = any of FGF1, FGF2(143-288), FGF3, FGF10, FGF22
  Activated FGFR1c homodimer = complex of 2 FGFR1c-binding FGFs, HS, 2 p-8Y-FGFR1c
  FGFR1c-binding FGFs = any of FGF1, FGF2(143-288), FGF4, FGF5-1, FGF6, FGF8-1, FGF9, FGF17-1, FGF20, GalNAc-T178-FGF23(25-251)
  GalNAc-T178-FGF23(25-251): with O-(N-acetylamino)galactosyl-L-threonine at 178
  p-8Y-FGFR1c: with O4'-phospho-L-tyrosine at 463, O4'-phospho-L-tyrosine at 583, O4'-phospho-L-tyrosine at 585, O4'-phospho-L-tyrosine at 653, O4'-phospho-L-tyrosine at 654, O4'-phospho-L-tyrosine at 730, O4'-phospho-L-tyrosine at 766, O4'-phospho-L-tyrosine at 776
  Activated FGFR1c bound to FGF23:Klotho = complex of 2 Klotho bound to FGF23, HS, 2 p-8Y-FGFR1c
  Klotho bound to FGF23 = complex of FGF23(25-251), Klotho homodimer
  Klotho homodimer = complex of 2 Klotho
  Klotho = any of Membrane-bound Klotho homodimer, Secreted Klotho homodimer
  Membrane-bound Klotho homodimer = complex of 2 KL-1
  Secreted Klotho homodimer = complex of 2 KL-2
  p-6Y-FRS2(1-508): with O4'-phospho-L-tyrosine at 436, O4'-phospho-L-tyrosine at 196, O4'-phospho-L-tyrosine at 306, O4'-phospho-L-tyrosine at 349, O4'-phospho-L-tyrosine at 392, O4'-phospho-L-tyrosine at 471
  p-Y542,Y580-PTPN11: with O4'-phospho-L-tyrosine at 542, O4'-phospho-L-tyrosine at 580
  Activated FGFR:p-FRS2:p-PTPN11:GRB2:GAB1:PIK3R1 = complex of GRB2:GAB1:PIK3R1, Activated FGFR1:p-FRS2:p-PTPN11
References, PMID: 11353842, 9299490, 9045692, 9632781
Leads to: step 3

Reaction 3: Activated FGFR1:p-FRS2:p-PPTN11:GRB2:GAB1:PIK3R1 binds PIK3CA
The Src homology 2 (SH2) domain of the phosphatidylinositol 3-kinase (PIK3) regulatory subunit (PIK3R1, i.e. PI3Kp85) binds to GAB1 in a phosphorylation-independent manner. GAB1 serves as a docking protein which recruits a number of downstream signalling proteins. PIK3R1 can bind to either GAB1 or phosphorylated GAB1(Rodrigues et al. 2000, Onishi-Haraikawa et al. 2001). In unstimulated cells, PI3K class IA exists as an inactive heterodimer of a p85 regulatory subunit (encoded by PIK3R1, PIK3R2 or PIK3R3) and a p110 catalytic subunit (encoded by PIK3CA, PIK3CB or PIK3CD). Binding of the iSH2 domain of the p85 regulatory subunit to the ABD and C2 domains of the p110 catalytic subunit both stabilizes p110 and inhibits its catalytic activity. This inhibition is relieved when the SH2 domains of p85 bind phosphorylated tyrosines on activated RTKs or their adaptor proteins. Binding to membrane-associated receptors brings activated PI3K in proximity to its membrane-localized substrate, PIP2 (Mandelker et al. 2009, Burke et al. 2011).
Inputs: Activated FGFR:p-FRS2:p-PTPN11:GRB2:GAB1:PIK3R1 [plasma membrane] + PIK3CA [cytosol]
Outputs: Activated FGFR1:p-FRS2:p-PTPN11:GRB2:GAB1:PI3K [plasma membrane]
Where:
  Activated FGFR1:p-FRS2:p-PTPN11:GRB2:GAB1:PI3K = complex of Activated FGFR:p-FRS2:p-PTPN11:GRB2:GAB1:PIK3R1, PIK3CA
References, PMID: 11353842, 15863030, 10648629, 19805105, 21827948, 11606067
Leads to: step 4
Leads on, in another pathway, to: PI3K phosphorylates PIP2 to PIP3 (in PI3K/AKT Signaling)

Reaction 4: FGFR1- and PTPN11- associated PI3K phosphorylates PIP2 to PIP3
Once recruited to the activated receptor, PI3K phosphorylates PIP2 to PIP3, leading to activation of AKT signaling. PI3K signaling has been demonstrated in ZMYM2-, FOP- and BCR-FGFR1 fusions (Chen, 2004; Demiroglu, 2001; Guasch, 2001), as well as downstream of a number of other FGFR mutants (see for instance, Byron, 2008; Kunii, 2008; Agazie, 2003; Takeda, 2007).
Inputs: PIP2 [plasma membrane] + ATP [cytosol]
Outputs: PIP3 [plasma membrane] + ADP [cytosol]
Enzyme or catalyst: Activated FGFR1:p-FRS2:p-PTPN11:GRB2:GAB1:PI3K [plasma membrane], 1-phosphatidylinositol-4,5-bisphosphate 3-kinase activity (EC 2.7.1.153)
Where:
  PIP2 = 1-phosphatidyl-1D-myo-inositol 4,5-bisphosphate(5-)
  PIP3 = 1-phosphatidyl-1D-myo-inositol 3,4,5-trisphosphate(7-)
References, PMID: 11353842, 15863030

Reaction 5: Activated FGFR1:p-FRS2 binds GRB2:GAB1:PIK3R1
The direct GRB2-binding sites of FRS2 have a major role in activation of the PI3K pathway.
Inputs: GRB2:GAB1:PIK3R1 [cytosol] + Activated FGFR1:p-FRS2 [plasma membrane]
Outputs: Activated FGFR1:p-FRS2:GRB2:GAB1:PIK3R1 [plasma membrane]
Where:
  Activated FGFR1:p-FRS2:GRB2:GAB1:PIK3R1 = complex of GRB2:GAB1:PIK3R1, Activated FGFR1:p-FRS2
References, PMID: 11353842, 14534538, 9632781, 9182757
Follows, from another pathway: Activated FGFR1 phosphorylates FRS2 (in FRS-mediated FGFR1 signaling)
Leads to: step 6

Reaction 6: Activated FGFR1:p-FRS2:GRB2:GAB1:PI3KR1 binds PIK3CA
The Src homology 2 (SH2) domain of the phosphatidylinositol 3-kinase (PIK3) regulatory subunit (PIK3R1, i.e. PI3Kp85) binds to GAB1 in a phosphorylation-independent manner. GAB1 serves as a docking protein which recruits a number of downstream signalling proteins. PIK3R1 can bind to either GAB1 or phosphorylated GAB1(Rodrigues et al. 2000, Onishi-Haraikawa et al. 2001). In unstimulated cells, PI3K class IA exists as an inactive heterodimer of a p85 regulatory subunit (encoded by PIK3R1, PIK3R2 or PIK3R3) and a p110 catalytic subunit (encoded by PIK3CA, PIK3CB or PIK3CD). Binding of the iSH2 domain of the p85 regulatory subunit to the ABD and C2 domains of the p110 catalytic subunit both stabilizes p110 and inhibits its catalytic activity. This inhibition is relieved when the SH2 domains of p85 bind phosphorylated tyrosines on activated RTKs or their adaptor proteins. Binding to membrane-associated receptors brings activated PI3K in proximity to its membrane-localized substrate, PIP2 (Mandelker et al. 2009, Burke et al. 2011).
Inputs: Activated FGFR1:p-FRS2:GRB2:GAB1:PIK3R1 [plasma membrane] + PIK3CA [cytosol]
Outputs: Activated FGFR1:p-FRS2:GRB2:GAB1:PI3K [plasma membrane]
Where:
  Activated FGFR1:p-FRS2:GRB2:GAB1:PI3K = complex of Activated FGFR1:p-FRS2:GRB2:GAB1:PIK3R1, PIK3CA
References, PMID: 11353842, 15863030, 10648629, 19805105, 21827948, 11606067
Leads to: step 7
Leads on, in another pathway, to: PI3K phosphorylates PIP2 to PIP3 (in PI3K/AKT Signaling)

Reaction 7: FGFR1-associated PI3K phosphorylates PIP2 to PIP3
Once recruited to the membrane, PI3K catalyzes the phosphorylation of PI(4,5)P2 to PI(3,4,5)P3.
Inputs: PIP2 [plasma membrane] + ATP [cytosol]
Outputs: PIP3 [plasma membrane] + ADP [cytosol]
Enzyme or catalyst: Activated FGFR1:p-FRS2:GRB2:GAB1:PI3K [plasma membrane], 1-phosphatidylinositol-4,5-bisphosphate 3-kinase activity (EC 2.7.1.153)
References, PMID: 11353842

Genes (21): FGF1, FGF10, FGF17, FGF2, FGF20, FGF22, FGF23, FGF3, FGF4, FGF5, FGF6, FGF8, FGF9, FGFR1, FRS2, GAB1, GRB2, KL, PIK3CA, PIK3R1, PTPN11